MNXR183008: reaction in the MetaNetX namespace

Reaction: UDP + (Gal)1(Xyl)1(Ser)1 = UDP-alpha-D-galactose + (Xyl)1(Ser)1
Not balanced or not checked.
Compounds:
- UDP (MNXM1102128; chebi:58223), C9H11N2O12P2, charge -3, SMILES O=C1C=CN([C@@H]2O[C@H](COP(=O)([O-])OP(=O)([O-])[O-])[C@@H](O)[C@H]2O)C(=O)N1
- (Gal)1(Xyl)1(Ser)1 (MNXM162301; seedM:cpd21606)
- UDP-alpha-D-galactose (MNXM1104754; chebi:66914), C15H22N2O17P2, charge -2, SMILES O=C1C=CN([C@@H]2O[C@H](COP(=O)([O-])OP(=O)([O-])O[C@H]3O[C@H](CO)[C@H](O)[C@H](O)[C@H]3O)[C@@H](O)[C@H]2O)C(=O)N1
- (Xyl)1(Ser)1 (MNXM162302; seedM:cpd21605)

The same reaction in each source database:
- ModelSEED rxn39535: UDP-galactose + (Xyl)1(Ser)1 = UDP + (Gal)1(Xyl)1(Ser)1
